Lipoteichoic acid biosynthesis in Staphylococcus aureus (strain Mu50 / ATCC 700699)

Class: Cell wall biogenesis

Member: D-alanine--D-alanyl carrier protein ligase, gene dltA (SAV0932), UniProt P68876, EC 6.2.1.54
  holo-[D-alanyl-carrier protein] + D-alanine + ATP = D-alanyl-[D-alanyl-carrier protein] + AMP + diphosphate [RHEA:55132]
  Location: Cytoplasm
  Function: Catalyzes the first step in the D-alanylation of lipoteichoic acid (LTA), the activation of D-alanine and its transfer onto the D-alanyl carrier protein (Dcp) DltC. In an ATP-dependent two-step reaction, forms a high energy D-alanyl-AMP intermediate, followed by transfer of the D-alanyl residue as a thiol ester to the phosphopantheinyl prosthetic group of the Dcp. D-alanylation of LTA plays an important role in modulating the properties of the cell wall in Gram-positive bacteria, influencing the net charge of the cell wall.
  Evidence for the pathway: by sequence model
Member: D-alanyl carrier protein, gene dltC (SAV0934), UniProt P0A018
  Location: Cytoplasm
  Function: Carrier protein involved in the D-alanylation of lipoteichoic acid (LTA). The loading of thioester-linked D-alanine onto DltC is catalyzed by D-alanine--D-alanyl carrier protein ligase DltA. The DltC-carried D-alanyl group is further transferred to cell membrane phosphatidylglycerol (PG) by forming an ester bond, probably catalyzed by DltD. D-alanylation of LTA plays an important role in modulating the properties of the cell wall in Gram-positive bacteria, influencing the net charge of the cell wall.
  Evidence for the pathway: by sequence model
Member: Proton-coupled antiporter flippase LtaA, gene ltaA (SAV1016), UniProt Q99V76
  Location: Cell membrane; Multi-pass membrane protein
  Function: Proton-coupled antiporter flippase that catalyzes the translocation, from the inner to the outer leaflet of the cell membrane, of the lipid-linked disaccharide (anchor-LLD) that anchors lipoteichoic acids (LTA) to the cell membrane.
  Evidence for the pathway: by similarity
Member: Lipoteichoic acid synthase, gene ltaS (SAV0719), UniProt Q99VQ4, EC 2.7.8.-
  Location: Cell membrane; Multi-pass membrane protein. [Processed glycerol phosphate lipoteichoic acid synthase]: Secreted
  Function: Catalyzes the polymerization of lipoteichoic acid (LTA) polyglycerol phosphate, a reaction that presumably uses phosphatidylglycerol (PG) as substrate. Is required for staphylococcal growth and cell division process (By similarity).
